Gm10284: innate immunity interactions
Curated in InnateDB. Organism: Mus musculus.

Gm10284 physically interacts with Mtap1b (physical interaction). mass spectrometry studies of complexes, brain, PMID 17521179
Gm10284 physically interacts with Pml (physical interaction). coimmunoprecipitation, fibroblast, PMID 9794812
Gm10284 physically interacts with Trf (physical interaction). coimmunoprecipitation, macrophage, ascites, PMID 17121833; fluorescent resonance energy transfer, macrophage, ascites, PMID 17121833